MNXR156606: EX M01111

Reaction: 5-L-Gamma-Glutamyl Amino Acid [side 1] = 5-L-Gamma-Glutamyl Amino Acid [side 2]
Mass and charge balanced. Transport between compartments.
Compounds:
- 5-L-Gamma-Glutamyl Amino Acid (MNXM1092238; biggM:M01111)

The same reaction in each source database:
- BiGG EX_M01111_e (EX M01111): 5-L-Gamma-Glutamyl Amino Acid [model boundary] = 5-L-Gamma-Glutamyl Amino Acid [extracellular]
